MNXR106869: L-valine:NADP+ oxidoreductase (deaminating)

Reaction: L-valine (MNXM199) + NADP(+) (MNXM5) + H2O (WATER) = H(+) (MNXM1) + NH4(+) (MNXM729302) + 3-methyl-2-oxobutanoate (MNXM732866) + NADPH (MNXM738702)
Mass and charge balanced.
Compounds:
- L-valine (MNXM199; chebi:57762), C5H11NO2, charge 0, SMILES CC(C)[C@H]([NH3+])C(=O)[O-]
- NADP(+) (MNXM5; chebi:58349), C21H25N7O17P3, charge -3, SMILES NC(=O)C1=CC=C[N+]([C@@H]2O[C@H](COP(=O)([O-])OP(=O)([O-])OC[C@H]3O[C@@H](N4C=NC5=C4N=CN=C5N)[C@H](OP(=O)([O-])[O-])[C@@H]3O)[C@@H](O)[C@H]2O)=C1
- H2O (WATER; mnx:WATER), H2O, charge 0, SMILES [H]O[H]
- H(+) (MNXM1; mnx:PROTON), H, charge 1, SMILES [H+]
- NH4(+) (MNXM729302; chebi:28938), H4N, charge 1, SMILES [H][N+]([H])([H])[H]
- 3-methyl-2-oxobutanoate (MNXM732866; chebi:11851), C5H7O3, charge -1, SMILES CC(C)C(=O)C(=O)[O-]
- NADPH (MNXM738702; chebi:57783), C21H26N7O17P3, charge -4, SMILES NC(=O)C1=CN([C@@H]2O[C@H](COP(=O)([O-])OP(=O)([O-])OC[C@H]3O[C@@H](N4C=NC5=C4N=CN=C5N)[C@H](OP(=O)([O-])[O-])[C@@H]3O)[C@@H](O)[C@H]2O)C=CC1
EC numbers: 1.4.1.8 (valine dehydrogenase (NADP(+)))

The same reaction in each source database:
- KEGG R01212 (L-valine:NADP+ oxidoreductase (deaminating)): L-Valine + NADP+ + H2O <=> 3-Methyl-2-oxobutanoic acid + Ammonia + NADPH + H+
- MetaCyc VALINE-DEHYDROGENASE-NADP+-RXN: L-valine + H2O + NADP+ <= 3-methyl-2-oxobutanoate + ammonium + NADPH + H+
- Rhea 11156: L-valine + NADP(+) + H2O = 3-methyl-2-oxobutanoate + NH4(+) + NADPH + H(+)
- ModelSEED rxn00901 (L-valine:NADP+ oxidoreductase (deaminating); R01212; valine dehydrogenase (NADP); valine dehydrogenase (NADP+); valine dehydrogenase (nicotinanide adenine dinucleotide phosphate)): H2O + NADP + L-Valine = NADPH + NH3 + H+ + 3-Methyl-2-oxobutanoate
- ModelSEED rxn43068: H2O + NADP + L-Valine = NADPH + H+ + 3-Methyl-2-oxobutanoate + NH4+
